onecarbon_glutathione_metabolism (BioModels MODEL1808060001)

Compartments: default (size 1); blood (size 1) BTO:0000089; cytosol (size 1) GO:0005829; mitochondrion (size 1) GO:0005739; cell (size 1) GO:0005623

Species
- b_Met [blood]: initial 30; fixed; CHEBI:16811; KEGG C01733
- b_Ser [blood]: initial 150; fixed; CHEBI:17822; KEGG C00716
- GAR [cytosol]: initial 10; fixed; CHEBI:18349; KEGG C003838
- NADPH [cytosol]: initial 50; fixed; CHEBI:16474; KEGG C00005
- Betaine [cytosol]: initial 50; fixed; CHEBI:17750; KEGG C00719
- dUMP [cytosol]: initial 20; fixed; CHEBI:17622; KEGG C00365
- Folate [cell]: initial 20.1; fixed; CHEBI:27470; KEGG C00504
- H2O2 [cytosol]: initial 0.01; fixed; CHEBI:16240; KEGG C00027
- CO2 [mitochondrion]: initial 0; fixed; CHEBI:16526; KEGG C00011
- Formaldehyde [cell]: initial 20; fixed; CHEBI:16842; KEGG C00067
- c_THF [cytosol]: initial 0; CHEBI:15635; KEGG C00101
- m_THF [mitochondrion]: initial 0; CHEBI:15635; KEGG C00101
- c_5-methyl-THF [cytosol]: symbol c_5mf; initial 0; CHEBI:15641; KEGG C00440
- c_5-10-methylene-THF [cytosol]: symbol c_2cf; initial 0; CHEBI:1989; KEGG C00143
- c_5-10-methenyl-THF [cytosol]: symbol c_1cf; initial 0; PubChem 644350
- c_10-formyl-THF [cytosol]: symbol c_10f; initial 0; CHEBI:15637; KEGG C00234
- c_DHF [cytosol]: initial 0; CHEBI:15633; KEGG C00415
- m_5-10-methylene-THF [mitochondrion]: symbol m_2cf; initial 0; CHEBI:1989; KEGG C00143
- m_5-10-methenyl-THF [mitochondrion]: symbol m_1cf; initial 0; PubChem 644350
- m_10-formyl-THF [mitochondrion]: symbol m_10f; initial 0; CHEBI:15637; KEGG C00234
- b_Glycine [blood]: initial 500; fixed; CHEBI:15428; KEGG C00037
- b_Glutamate [blood]: initial 24; fixed; CHEBI:18237; KEGG C00302
- b_Cysteine [blood]: initial 200; fixed; CHEBI:15356; KEGG C00736
- b_GSSG [blood]: initial 0; CHEBI:17858; KEGG C00127
- b_GSH [blood]: initial 0; CHEBI:16856; KEGG C00051
- AICAR [cytosol]: initial 0; CHEBI:18406; KEGG C04677
- c_Glutamate [cytosol]: initial 0; CHEBI:18237; KEGG C00302
- c_Cysteine [cytosol]: initial 194.967; fixed; CHEBI:15356; KEGG C00736
- Glutamyl-Cysteine [cytosol]: symbol glc; initial 25; fixed; CHEBI:17515; KEGG C00669
- c_Glycine [cytosol]: initial 0; CHEBI:15428; KEGG C00037
- c_GSSG [cytosol]: initial 0; CHEBI:17858; KEGG C00127
- c_GSH [cytosol]: initial 0; CHEBI:16856; KEGG C00051
- Cystathione [cytosol]: initial 0; PubChem 834
- Homocysteine [cytosol]: initial 0; CHEBI:17230; KEGG C05330
- c_Serine [cytosol]: initial 562; fixed; CHEBI:17822; KEGG C00716
- S-adenosylhomocysteine [cytosol]: symbol sah; initial 0; CHEBI:16680; KEGG C00021
- S-adenosylmethionine [cytosol]: symbol sam; initial 0; CHEBI:15414; KEGG C00019
- c_Methionine [cytosol]: initial 49; CHEBI:16811; KEGG C01733
- c_formate [cytosol]: initial 5; fixed; CHEBI:15740; KEGG C00058
- m_Serine [mitochondrion]: initial 10; fixed; CHEBI:17822; KEGG C00716
- m_Glycine [mitochondrion]: initial 0; CHEBI:15428; KEGG C00037
- m_Formate [mitochondrion]: initial 0; CHEBI:15740; KEGG C00058
- Sarcosine [cell]: initial 0; CHEBI:15611; KEGG C00213
- Dimethylglycine [cell]: initial 0; CHEBI:17724; KEGG C01026
- OPA [cytosol]: initial 1; fixed
- gluAB [cytosol]: initial 0
- b_OPA [blood]: initial 0
- oxo [cytosol]: initial 15; fixed
- b_oxo [blood]: initial 0; fixed
- ASG [cytosol]: initial 0
- glyASG [cytosol]: initial 0
- gluAA [cytosol]: initial 0
- b_gluAA [blood]: initial 10; fixed
- cysASG [cytosol]: initial 0
- merc [blood]: initial 5; fixed
- cysGLY [blood]: initial 0
- sorafenib [cytosol]: initial 0; fixed
- sorafenibM2 [cytosol]: initial 0; fixed
- s70 [default]: initial 0; fixed

Reactions
1. b_gsg_decomp: b_GSSG [blood] <=> 2 b_Cysteine [blood] + 2 b_Glycine [blood] + 2 b_Glutamate [blood]
   rate = 67.5 * b_GSSG
   GO:0006751
2. b_cys_cystine_conv: b_Cysteine [blood] => (nothing)
   rate = 0.25 * b_Cysteine
   GO:0019456
3. b_cys_loss: b_Cysteine [blood] => (nothing)
   rate = 0.1 * b_Cysteine
   GO:0009093
4. b_glu_loss: b_Glutamate [blood] => (nothing)
   rate = 0.1 * b_Glutamate
   GO:0006538
5. b_gly_loss: b_Glycine [blood] => (nothing)
   rate = 0.1 * b_Glycine
   GO:0006546
6. b_gsh_loss: b_GSH [blood] => (nothing)
   rate = 0.2 * b_GSH
   GO:0006751
7. b_gsg_loss: b_GSSG [blood] => (nothing)
   rate = 7.5 * b_GSSG
   GO:0006751
8. V_c_gshHb: c_GSH [cytosol] <=> b_GSH [blood]
   rate = MM(V_gshHb, K_gshHb, c_GSH)
   GO:0034635
9. V_c_gshLb: c_GSH [cytosol] <=> b_GSH [blood]
   rate = V_gshLb * c_GSH^h_gshLb / (K_gshLb^h_gshLb + c_GSH^h_gshLb)
   GO:0034635
10. V_c_gsgHb: c_GSSG [cytosol] <=> b_GSSG [blood]
   rate = MM(V_gsgHb, K_gsgHb, c_GSSG)
   GO:0034635
11. V_c_gsgLb: c_GSSG [cytosol] <=> b_GSSG [blood]
   rate = MM(V_gsgLb, K_gsgLb, c_GSSG)
   GO:0034635
12. V_b_CYS_c: b_Cysteine [blood] <=> c_Cysteine [cytosol]
   rate = MM(V_bcysc, K_bcysc, b_Cysteine)
   GO:0042883
13. V_b_GLU_c: b_Glutamate [blood] <=> c_Glutamate [cytosol]
   rate = MM(V_bglutc, K_bglutc, b_Glutamate) - k_out_glu * c_Glutamate
   GO:0015813
14. V_b_GLY_c: b_Glycine [blood] <=> c_Glycine [cytosol]
   rate = MM(V_bglyc, K_bglyc, b_Glycine) - k_out_gly * c_Glycine
   GO:0015816
15. V_b_SER_c: b_Ser [blood] <=> c_Serine [cytosol]
   rate = MM(V_bserc, K_bserc, b_Ser) - k_out_ser * c_Serine
   GO:0032329
16. V_b_MET_c: b_Met [blood] <=> c_Methionine [cytosol]
   rate = MM(V_bmetc, K_bmetc, b_Met) - k_out_met * c_Methionine
   GO:0015821
17. VmFTD: m_10-formyl-THF [mitochondrion] <=> m_THF [mitochondrion]
   rate = MM(Vm_mFTD, K_10f_FTD, m_10f)
   KEGG R00941
18. VmSHMT: m_THF [mitochondrion] + m_Serine [mitochondrion] <=> m_Glycine [mitochondrion] + m_5-10-methylene-THF [mitochondrion]
   rate = MM_twosubst(Vf_mSHMT, K_thf_SHMT, K_ser_SHMT, m_THF, m_Serine) - MM_twosubst(Vr_mSHMT, K_gly_SHMT, K_2cf_SHMT, m_Glycine, m_2cf)
   KEGG R00945
19. VmFTS: m_THF [mitochondrion] + m_Formate [mitochondrion] <=> m_10-formyl-THF [mitochondrion]
   rate = MM_twosubst(Vf_mFTS, K_thf_mFTS, K_coo_mFTS, m_THF, m_Formate) - MM(Vr_mFTS, K_10f_mFTS, m_10f)
   KEGG R00944
20. VmNE: m_THF [mitochondrion] + Formaldehyde [cell] <=> m_5-10-methylene-THF [mitochondrion]
   rate = k1_mNE * m_THF * Formaldehyde - k2_mNE * m_2cf
   KEGG R09093
21. V_GDC: m_THF [mitochondrion] + m_Glycine [mitochondrion] <=> m_5-10-methylene-THF [mitochondrion] + CO2 [mitochondrion]
   rate = MM_twosubst(Vm_GDC, K_thf_GDC, K_gly_GDC, m_THF, m_Glycine)
22. V_SDH: m_THF [mitochondrion] + Sarcosine [cell] <=> m_5-10-methylene-THF [mitochondrion] + m_Glycine [mitochondrion]
   rate = MM_twosubst(Vm_SDH, K_thf_SDH, K_src_SDH, m_THF, Sarcosine)
23. V_DMGD: m_THF [mitochondrion] + Dimethylglycine [cell] <=> m_5-10-methylene-THF [mitochondrion] + Sarcosine [cell]
   rate = MM_twosubst(Vm_DMGD, K_thf_DMGD, K_dmg_DMGD, m_THF, Dimethylglycine)
24. VmMTD: m_5-10-methylene-THF [mitochondrion] <=> m_5-10-methenyl-THF [mitochondrion]
   rate = MM(Vf_mMTD, K_2cf_MTD, m_2cf) - MM(Vr_MTD, K_1cf_MTD, m_1cf)
25. VmMTCH: m_5-10-methenyl-THF [mitochondrion] <=> m_10-formyl-THF [mitochondrion]
   rate = MM(Vf_mMTCH, K_1cf_MTCH, m_1cf) - MM(Vr_MTCH, K_10f_MTCH, m_10f)
26. VmSERc: 3 m_Serine [mitochondrion] <=> c_Serine [cytosol]
   rate = MM(V_mser, K_mser, m_Serine) * 1 / 3 - MM(V_cser, K_cser, c_Serine)
27. VmHCOOHc: 3 m_Formate [mitochondrion] <=> c_formate [cytosol]
   rate = k_in_coo * m_Formate * 1 / 3 - k_out_coo * c_formate
28. VmGLYc: 3 m_Glycine [mitochondrion] <=> c_Glycine [cytosol]
   rate = MM(V_mgly, K_mgly, m_Glycine) * 1 / 3 - MM(V_cgly, K_cgly, c_Glycine)
29. V_MS: c_5-methyl-THF [cytosol] + Homocysteine [cytosol] <=> c_THF [cytosol] + c_Methionine [cytosol]
   modifier: H2O2 [cytosol] (lowers the rate)
   rate = MM_twosubst(Vm_MS, K_5mf_MS, K_hcy_MS, c_5mf, Homocysteine) * (ssH2O2 + Ki_MS) / (H2O2 + Ki_MS)
30. V_DHFR: c_DHF [cytosol] + NADPH [cytosol] <=> c_THF [cytosol]
   rate = MM_twosubst(Vm_DHFR, K_dhf_DHFR, K_NADPH_DHFR, c_DHF, NADPH)
31. VcFTD: c_10-formyl-THF [cytosol] <=> c_THF [cytosol]
   rate = MM(Vm_cFTD, K_10f_FTD, c_10f)
32. V_PGT: c_10-formyl-THF [cytosol] + GAR [cytosol] <=> AICAR [cytosol] + c_THF [cytosol]
   rate = MM_twosubst(Vm_PGT, K_10f_PGT, K_GAR_PGT, c_10f, GAR)
33. VcFTS: c_THF [cytosol] + c_formate [cytosol] <=> c_10-formyl-THF [cytosol]
   rate = MM_twosubst(Vm_cFTS, K_thf_cFTS, K_coo_cFTS, c_THF, c_formate)
34. VcSHMT: c_Serine [cytosol] + c_THF [cytosol] <=> c_Glycine [cytosol] + c_5-10-methylene-THF [cytosol]
   rate = MM_twosubst(Vf_cSHMT, k_thf, k_ser, c_THF, c_Serine) - MM_twosubst(Vr_cSHMT, K_gly_SHMT, K_2cf_SHMT, c_Glycine, c_2cf)
   with k_ser = 220 uM, k_thf = 18 uM
35. VcNE: c_THF [cytosol] + Formaldehyde [cell] <=> c_5-10-methylene-THF [cytosol]
   rate = k1_cNE * c_THF * Formaldehyde - k2_cNE * c_2cf
36. V_TS: dUMP [cytosol] + c_5-10-methylene-THF [cytosol] <=> c_DHF [cytosol]
   rate = MM_twosubst(Vm_TS, K_DUMP_TS, K_2cf_TS, dUMP, c_2cf)
   KEGG R02101
37. V_MTHFR: c_5-10-methylene-THF [cytosol] + NADPH [cytosol] <=> c_5-methyl-THF [cytosol]
   modifiers: S-adenosylhomocysteine [cytosol], S-adenosylmethionine [cytosol]
   rate = MM_twosubst(Vm_MTHFR, K_2cf_MTHFR, K_NADPH_MTHFR, c_2cf, NADPH) * 72 / (10 + sam - sah)
   KEGG R01220
38. VcMTD: c_5-10-methylene-THF [cytosol] <=> c_5-10-methenyl-THF [cytosol] + NADPH [cytosol]
   rate = MM(Vf_cMTD, K_2cf_MTD, c_2cf) - MM(Vr_cMTD, K_1cf_MTD, c_1cf)
   KEGG R01220
39. VcMTCH: c_5-10-methenyl-THF [cytosol] <=> c_10-formyl-THF [cytosol]
   rate = MM(Vf_cMTCH, K_1cf_MTCH, c_1cf) - MM(Vr_MTCH, K_10f_MTCH, c_10f)
   KEGG R01655
40. V_ART: c_10-formyl-THF [cytosol] + AICAR [cytosol] <=> c_THF [cytosol]
   rate = MM_twosubst(Vm_ART, K_10f_ART, K_aic_ART, c_10f, AICAR)
   KEGG R04560
41. V_BHMT: Homocysteine [cytosol] + Betaine [cytosol] <=> c_Methionine [cytosol] + Dimethylglycine [cell]
   modifiers: H2O2 [cytosol] (lowers the rate), S-adenosylhomocysteine [cytosol] (lowers the rate), S-adenosylmethionine [cytosol] (lowers the rate)
   rate = exp((-0.0021) * (sam + sah)) * exp(0.0021 * 102.6) * MM_twosubst(Vm_BHMT, K_hcy_BHMT, K_bet_BHMT, Homocysteine, Betaine) * (ssH2O2 + Ki_BHMT) / (H2O2 + Ki_BHMT)
   KEGG R02821
42. V_MATI: c_Methionine [cytosol] <=> S-adenosylmethionine [cytosol]
   modifier: c_GSSG [cytosol] (lowers the rate)
   rate = Vm_MAT1 * c_Methionine / (Km_MAT1 + c_Methionine) * (0.23 + 0.8 * exp((-0.0026) * sam)) * (Ki_MAT1 + 66.71) / (Ki_MAT1 + c_GSSG)
   KEGG R00650
43. V_MATIII: c_Methionine [cytosol] <=> S-adenosylmethionine [cytosol]
   modifier: c_GSSG [cytosol] (lowers the rate)
   rate = Vm_MAT3 * c_Methionine^1.21 / (Km_MAT3 + c_Methionine^1.21) * (1 + 7.2 * sam^2 / (Ka_MAT3^2 + sam^2)) * (Ki_MAT3 + 66.71) / (Ki_MAT3 + c_GSSG)
   KEGG R00650
44. V_GNMT: S-adenosylmethionine [cytosol] + c_Glycine [cytosol] <=> S-adenosylhomocysteine [cytosol] + Sarcosine [cell]
   modifier: c_5-methyl-THF [cytosol] (lowers the rate)
   rate = MM_twosubst(Vm_GNMT, K_sam_GNMT, K_gly_GNMT, sam, c_Glycine) * 1 / (1 + sah / Ki_GNMT) * 4.8 / (0.35 + c_5mf)
   KEGG R00367
45. V_DNMT: S-adenosylmethionine [cytosol] <=> S-adenosylhomocysteine [cytosol]
   rate = Vm_DNMT * sam / (Km_DNMT * (1 + sah / Ki_DNMT) + sam)
   KEGG R00649
46. V_SAHH: S-adenosylhomocysteine [cytosol] <=> Homocysteine [cytosol]
   rate = MM(Vf_SAHH, K_sah_SAHH, sah) - MM(Vr_SAHH, K_hcy_SAHH, Homocysteine)
   KEGG R00192
47. gluconeogenesis_ser: c_Serine [cytosol] => (nothing)
   rate = 1.2 * c_Serine
   KEGG R0006565
48. V_CBS: Homocysteine [cytosol] + c_Serine [cytosol] <=> Cystathione [cytosol]
   modifiers: H2O2 [cytosol] (raises the rate), S-adenosylhomocysteine [cytosol] (raises the rate), S-adenosylmethionine [cytosol] (raises the rate)
   rate = MM_twosubst(Vm_CBS, K_hcy_CBS, K_ser_CBS, Homocysteine, c_Serine) * ((30 / 102.59)^2 + 1) / ((30 / (sam + sah))^2 + 1) * (H2O2 + Ka_CBS) / (ssH2O2 + Ka_CBS)
   KEGG R01289
49. V_CTGL: Cystathione [cytosol] <=> c_Cysteine [cytosol]
   rate = MM(Vm_CTGL, K_cyt_CTGL, Cystathione)
   KEGG R00894
50. V_GCS: c_Cysteine [cytosol] + c_Glutamate [cytosol] <=> Glutamyl-Cysteine [cytosol]
   modifiers: H2O2 [cytosol] (raises the rate), c_GSH [cytosol] (lowers the rate)
   rate = Vm_GCS * (c_Cysteine * c_Glutamate - glc / Ke_GCS) / (K_cys_GCS * K_glu_GCS + c_Glutamate * K_cys_GCS + c_Cysteine * (K_glu_GCS * (1 + c_GSH / Ki_GCS) + c_Glutamate) + glc / Kp_GCS + c_GSH / Ki_GCS) * (H2O2 + Ka_GCS) / (ssH2O2 + Ka_GCS)
   KEGG R00894
51. cys_usage: c_Cysteine [cytosol] => (nothing)
   rate = 0.35 * c_Cysteine^2 / 200
   GO:0009093
52. c_glu_usage: c_Glutamate [cytosol] => (nothing)
   rate = 0.07 * c_Glutamate
   GO:0006538
53. V_GS: Glutamyl-Cysteine [cytosol] + c_Glycine [cytosol] <=> c_GSH [cytosol]
   rate = Vm_GS * (c_Glycine * glc - c_GSH / Ke_GS) / (K_gly_GS * K_glc_GS + glc * K_gly_GS + c_Glycine * (K_glc_GS + glc) + c_GSH / Kp_GS)
   KEGG R00497
54. V_GPX: 2 c_GSH [cytosol] + H2O2 [cytosol] <=> c_GSSG [cytosol]
   rate = Vm_GPX * (c_GSH / (K_gsh_GPX + c_GSH))^2 * H2O2 / (K_H2O2_GPX + H2O2)
   KEGG R00274
55. V_GR: c_GSSG [cytosol] + NADPH [cytosol] <=> 2 c_GSH [cytosol]
   rate = MM_twosubst(Vm_GR, K_gsg_GR, K_NADPH_GR, c_GSSG, NADPH)
   KEGG R00115
56. c_gsh_degr: c_GSH [cytosol] => (nothing)
   rate = 0.002 * c_GSH
   GO:0006751
57. c_gsg_degr: c_GSSG [cytosol] => (nothing)
   rate = 0.1 * c_GSSG
   GO:0006751
58. J_OPA_GLY: c_Glycine [cytosol] + gluAB [cytosol] <=> OPA [cytosol]
   modifiers: c_GSH [cytosol] (lowers the rate), Glutamyl-Cysteine [cytosol] (lowers the rate)
   rate = V_gs * (c_Glycine * gluAB - OPA / kopa) / (kgly * kgluab + gluAB * kgly + c_Glycine * (kgluab + gluAB) + c_GSH / kgsh + glc / kglc + OPA / kopa)
   with kgly = 300 uM, kgluab = 200 uM, kglc = 22 uM, kgsh = 30 micromole, kopa = 100 uM, V_gs = 1037.83 uM/h
59. jglu_gluAB: c_Glutamate [cytosol] <=> gluAB [cytosol]
   modifiers: Glutamyl-Cysteine [cytosol] (lowers the rate), c_GSH [cytosol] (lowers the rate), c_Cysteine [cytosol] (lowers the rate)
   rate = vgcs * (c_Glutamate * AB - gluAB / ke) / (kglu * kAB + c_Glutamate * kAB + AB * (kglu * (1 + c_GSH / kgsh) + c_Glutamate) + gluAB / kgluab + c_GSH / kgsh + c_Cysteine / kcys + glc / kglc)
   with kglu = 1900 uM, AB = 16 uM, kAB = 2300 uM, ke = 56 uM, kgsh = 8200 uM, kgluab = 10000 uM, kcys = 100 uM, kglc = 300 uM, vgcs = 3600 uM/h
60. jopa_bopa: OPA [cytosol] <=> b_OPA [blood]
   rate = kopa * (OPA - b_OPA)
   with kopa = 900 1/h
61. j_oxo_glu: c_Glutamate [cytosol] => oxo [cytosol]
   rate = vop * oxo / (koxo + oxo)
   with vop = 170 uM/h, koxo = 52 uM, kglut = 1.2 uM
62. j_glc_oxo: Glutamyl-Cysteine [cytosol] <=> oxo [cytosol] + c_Cysteine [cytosol]
   rate = vgct * glc * (1 - c_Cysteine * oxo / (ke * glc)) / (kglc * (1 + c_Cysteine / kcys + glc / kglc + oxo / koxo + c_Cysteine * oxo / (kcys * koxo)))
   with vgct = 29634.2 uM/h, ke = 2.8 1/uM, kglc = 10 uM, kcys = 2200 uM, koxo = 10002 uM
63. Joxo_boxo: oxo [cytosol] <=> b_oxo [blood]
   rate = k * (oxo - b_oxo)
   with k = 0.37 1/h
64. j_gsh_asg: c_GSH [cytosol] <=> ASG [cytosol]
   rate = vgt * c_GSH / (kgsh * (1 + ASG / kasg + c_GSH / kgsh))
   with vgt = 2731.5 uM/h, kgsh = 270 uM, kasg = 10000 uM
65. j_asg_glyasg: ASG [cytosol] <=> glyASG [cytosol] + gluAA [cytosol]
   rate = MM(vggt, kgsh, ASG) - MM_twosubst(vggt, kcycasg, kgluAA, glyASG, gluAA)
   with vggt = 6918.64 uM/h, kgsh = 670 uM, kcycasg = 1090 uM, kgluAA = 980 uM
66. j_gluAA_oxo: gluAA [cytosol] <=> oxo [cytosol]
   rate = MM(vgct, kgluAA, gluAA) - MM(vgct, koxo, oxo)
   with vgct = 29634.2 uM/h, ke = 2.8 1/uM, kgluAA = 2200 uM, koxo = 10000 uM
67. j_gluaa_bgluaa: gluAA [cytosol] <=> b_gluAA [blood]
   rate = k * (gluAA - b_gluAA)
   with k = 0.022 1/h
68. j_glyasg_cysasg: glyASG [cytosol] <=> cysASG [cytosol] + c_Glycine [cytosol]
   rate = MM(vccat, kglyasg, glyASG) - MM_twosubst(vccat, kcysasg, kgly, cysASG, c_Glycine)
   with kglyasg = 2500 uM, kcysasg = 9988 uM, kgly = 10000 uM, vccat = 145394 uM/h
69. j_cysasg_merc: cysASG [cytosol] <=> merc [blood]
   rate = kmerc * (cysASG - merc)
   with kmerc = 50 1/h
70. j_bgsh_cycgly: b_GSH [blood] <=> cysGLY [blood] + b_gluAA [blood]
   rate = MM(vggt, kgsh, b_GSH) - MM_twosubst(vggt, kcysgly, kgluAA, cysGLY, b_gluAA)
   with vggt = 9900 uM/h, kgsh = 670 uM, kcysgly = 1090 uM, kgluAA = 980 uM
71. V_ap: cysGLY [blood] <=> b_Cysteine [blood] + b_Glycine [blood]
   rate = MM(vap, kcysgly, cysGLY) - MM_twosubst(vap, kb_cys, kb_gly, b_Cysteine, b_Glycine)
   with vap = 121339 uM/h, kcysgly = 570 uM, kb_cys = 740 uM, kb_gly = 740 uM
72. re72: sorafenib [cytosol] => H2O2 [cytosol] + sorafenibM2 [cytosol]
   rate = MM(V_cyp, km_cyp, sorafenib)
   with V_cyp = 700 uM/h, km_cyp = 12 uM
73. re73: sorafenibM2 [cytosol] => s70 [default]
   rate = 0.02772 * sorafenibM2

Rules and equations
- tot_cfol = c_5mf + c_2cf + c_1cf + c_10f + c_DHF + c_THF
- tot_mfol = m_THF + m_2cf + m_1cf + m_10f

Functions
- MM(Vmax, Km, S) = Vmax * S / (Km + S)
- MM_twosubst(Vmax, Km1, Km2, S1, S2) = Vmax * S1 * S2 / ((Km1 + S1) * (Km2 + S2))

Parameters
V_gshHb = 150 uM/h; K_gshHb = 150 uM; V_gshLb = 1100 uM/h; h_gshLb = 3; K_gshLb = 3000 uM; V_gsgHb = 40 uM/h; K_gsgHb = 1250 uM; V_gsgLb = 4025 uM/h; K_gsgLb = 7100 uM; V_bcysc = 14950 uM/h; K_bcysc = 2100 uM; V_bglutc = 28000 uM/h
K_bglutc = 300 uM; k_out_glu = 1 1/h; V_bglyc = 9200 uM/h; K_bglyc = 150 uM; k_out_gly = 1 1/h; V_bserc = 2700 uM/h; K_bserc = 1560 uM; k_out_ser = 1 1/h; V_bmetc = 913.4 uM/h; K_bmetc = 156 uM; k_out_met = 1 1/h; Vm_mFTD = 1307.3 uM/h
K_10f_FTD = 20 uM; Vf_mSHMT = 11440 uM/h; K_thf_SHMT = 8 uM; K_ser_SHMT = 430 uM; Vr_mSHMT = 3e+07 uM/h; K_gly_SHMT = 10000 uM; K_2cf_SHMT = 3200 uM; Vf_mFTS = 2000 uM/h; K_thf_mFTS = 3 uM; K_coo_mFTS = 43 uM; Vr_mFTS = 6300 uM/h; K_10f_mFTS = 22 uM
k1_mNE = 0.03 1/(uM*h); k2_mNE = 20 1/h; Vm_GDC = 12650.7 uM/h; K_thf_GDC = 50 uM; K_gly_GDC = 3400 uM; Vm_SDH = 11027.5 uM/h; K_thf_SDH = 50 uM; K_src_SDH = 320 uM; Vm_DMGD = 11649.1 uM/h; K_thf_DMGD = 50 uM; K_dmg_DMGD = 50 uM; Vf_mMTD = 82905.4 uM/h
K_2cf_MTD = 2 uM; Vr_MTD = 273588 uM/h; K_1cf_MTD = 10 uM; Vf_mMTCH = 363863 uM/h; K_1cf_MTCH = 250 uM; Vr_MTCH = 9211.71 uM/h; K_10f_MTCH = 100 uM; V_mser = 10000 uM/h; K_mser = 5700 uM; V_cser = 10000 uM/h; K_cser = 5700 uM; k_in_coo = 100 1/h
k_out_coo = 100 1/h; V_mgly = 10000 uM/h; K_mgly = 5700 uM; V_cgly = 10000 uM/h; K_cgly = 5700 uM; Vm_MS = 997.983 uM/h; K_5mf_MS = 16.8 uM; K_hcy_MS = 2.16 uM; ssH2O2 = 0.01 uM; Ki_MS = 0.01 uM; Vm_DHFR = 1662.28 uM/h; K_dhf_DHFR = 0.5 uM
K_NADPH_DHFR = 4 uM; Vm_cFTD = 622.524 uM/h; Vm_PGT = 28134.6 uM/h; K_10f_PGT = 4.9 uM; K_GAR_PGT = 520 uM; Vm_cFTS = 3900 uM/h; K_thf_cFTS = 3 uM; K_coo_cFTS = 43 uM; Vf_cSHMT = 4322.58 uM/h; Vr_cSHMT = 1.2469e+07 uM/h; k1_cNE = 0.03 1/(uM*h); k2_cNE = 22 1/h
Vm_TS = 6262.76 uM/h; K_DUMP_TS = 6.3 uM; K_2cf_TS = 14 uM; Vm_MTHFR = 1712.04 uM/h; K_2cf_MTHFR = 50 uM; K_NADPH_MTHFR = 16 uM; Vf_cMTD = 80000 uM/h; Vr_cMTD = 600000 uM/h; Vf_cMTCH = 500000 uM/h; Vm_ART = 64384.6 uM/h; K_10f_ART = 5.9 uM; K_aic_ART = 100 uM
Vm_BHMT = 2160 uM/h; K_hcy_BHMT = 29 uM; K_bet_BHMT = 22.7 uM; Ki_BHMT = 0.01 uM; Vm_MAT1 = 260 uM/h; Km_MAT1 = 24 uM; Ki_MAT1 = 2140 uM; Vm_MAT3 = 220 uM/h; Km_MAT3 = 220 uM; Ka_MAT3 = 360 uM; Ki_MAT3 = 4030 uM; Vm_GNMT = 260 uM/h
K_sam_GNMT = 281 uM; K_gly_GNMT = 12.2 uM; Ki_GNMT = 18 uM; Vm_DNMT = 180 uM/h; Km_DNMT = 1.4 uM; Ki_DNMT = 1.4 uM; Vf_SAHH = 182.998 uM/h; K_sah_SAHH = 7.9 uM; Vr_SAHH = 548.995 uM/h; K_hcy_SAHH = 88.1 uM; Vm_CBS = 357970 uM/h; K_hcy_CBS = 590 uM
K_ser_CBS = 1150 uM; Ka_CBS = 0.035 uM; Vm_CTGL = 1500 uM/h; K_cyt_CTGL = 500 uM; Vm_GCS = 3600 uM/h; Ke_GCS = 5597 1/uM; K_cys_GCS = 100 uM; K_glu_GCS = 1900 uM; Ki_GCS = 8200 uM; Kp_GCS = 300 1/uM; Ka_GCS = 0.01 uM; Vm_GS = 5899.25 uM/h
Ke_GS = 5600 1/uM; K_gly_GS = 300 uM; K_glc_GS = 22 uM; Kp_GS = 30 1/uM; Vm_GPX = 3000 uM/h; K_gsh_GPX = 1330 uM; K_H2O2_GPX = 0.09 uM; Vm_GR = 1040.35 uM/h; K_gsg_GR = 107 uM; K_NADPH_GR = 10.4 uM; V_oGly_b_basal = 630 uM/h; V_oGlu_b_basal = 273 uM/h
V_oCys_b_basal = 70 uM/h; k_out_cys = 1 1/h

Initial assignments
- c_THF = Folate / (2 * 3 / 4) - (c_5mf + c_2cf + c_1cf + c_10f + c_DHF)
- m_THF = Folate / (2 * 1 / 4) - (m_2cf + m_1cf + m_10f)